Reaction: NADH + H(+) + keto-L-tagatose = L-altritol + NAD(+)
Mass and charge balanced.
Compounds:
- NADH (MNXM10; chebi:57945), C21H27N7O14P2, charge -2, SMILES NC(=O)C1=CN([C@@H]2O[C@H](COP(=O)([O-])OP(=O)([O-])OC[C@H]3O[C@@H](N4C=NC5=C4N=CN=C5N)[C@H](O)[C@@H]3O)[C@@H](O)[C@H]2O)C=CC1
- H(+) (MNXM1; mnx:PROTON), H, charge 1, SMILES [H+]
- keto-L-tagatose (MNXM7487; chebi:134275), C6H12O6, charge 0, SMILES O=C(CO)[C@H](O)[C@H](O)[C@@H](O)CO
- L-altritol (MNXM157027; chebi:192698), C6H14O6, charge 0, SMILES OC[C@H](O)[C@H](O)[C@H](O)[C@@H](O)CO
- NAD(+) (MNXM8; chebi:57540), C21H26N7O14P2, charge -1, SMILES NC(=O)C1=CC=C[N+]([C@@H]2O[C@H](COP(=O)([O-])OP(=O)([O-])OC[C@H]3O[C@@H](N4C=NC5=C4N=CN=C5N)[C@H](O)[C@@H]3O)[C@@H](O)[C@H]2O)=C1

The same reaction in each source database:
- SABIO-RK: NADH + H+ + L-Tagatose = NAD+ + L-Talitol

Names: L-arabinitol 4-dehydrogenase
EC numbers: 1.1.1.12 (L-arabinitol 4-dehydrogenase)
Source identifiers: SABIO-RK 7987
MetaNetX MNXR133605
